Cobalamin regulon
Bacteroides coprophilus DSM 18228, RegPrecise 3

Biological process: Cobalamin biosynthesis
Effector: Adenosylcobalamin
Regulator family: RF00174
Regulog: Cobalamin - Bacteroidaceae
Regulator type: RNA regulatory element
Size: 15 genes in 3 operons
Method: comparative genomics reconstruction; positions are relative to the first gene's start codon

Regulated operons:
Operon nrdD-nrdG
  Element: TTTGTATCGCTTTTC... at -227 (score 88.7)
  nrdD (BACCOPRO_02553): Ribonucleotide reductase of class III (anaerobic), large subunit (EC 1.17.4.2)
  nrdG (BACCOPRO_02554): Ribonucleotide reductase of class III (anaerobic), activating protein (EC 1.97.1.4)
Operon btuB1-BACCOPRO_03546-btuF1-btuC1-btuD1
  Element: TCCTACCTTTGCGAA... at -272 (score 92.8)
  btuB1 (BACCOPRO_03547): Outer membrane vitamin B12 receptor BtuB
  BACCOPRO_03546: Hypothetical protein
  btuF1 (BACCOPRO_03545): Vitamin B12 ABC transporter, B12-binding component BtuF1
  btuC1 (BACCOPRO_03544): Vitamin B12 ABC transporter, permease component BtuC1
  btuD1 (BACCOPRO_03543): Putative vitamin B12 ABC transporter, ATP-binding protein
Operon BACCOPRO_02029-BACCOPRO_02030-BACCOPRO_02031-BACCOPRO_02032-BACCOPRO_02033-btuB2-btuF2-btuC2
  Element: TTTTTGTAATTGGAA... at -344 (score 106.3)
  BACCOPRO_02029: Hypothetical protein
  BACCOPRO_02030: Putative cell surface protein
  BACCOPRO_02031: Putative cell wall biogenesis protein secretory protein
  BACCOPRO_02032: Putative surface layer protein secretory protein
  BACCOPRO_02033: Transposase
  btuB2 (BACCOPRO_02034): Outer membrane vitamin B12 receptor BtuB
  btuF2 (BACCOPRO_02035): Vitamin B12 ABC transporter, B12-binding component BtuF1
  btuC2 (BACCOPRO_02036): Vitamin B12 ABC transporter, permease component BtuC1
